Schema of a potential pathophysiologic pathway to superficial erosion as a cause of thrombotic complications of atherosclerotic plaques
TLR2 and neutrophils potentiate endothelial stress, apoptosis and detachment: implications for superficial erosion. Thibaut Quillard, et al. Eur Heart J. 2015 Jun 7;36(22):1394-1404. PMC4458287, F8

A schema of a potential pathophysiologic pathway to superficial erosion as a cause of thrombotic complications of atherosclerotic plaques. The bottom of the diagram depicts a longitudinal section of an artery effected by a proteoglycan-rich atherosclerotic plaque. The darker brown indicates accumulation of the proteoglycans such as hyaluronan, versican, and biglycan. The left side of this diagram (1) shows some of the putative triggers for causing endothelial damage as an underlying cause of superficial erosion. Such triggers include pathogen-associated molecular patterns (PAMPs), danger-associated molecular patterns (DAMPs), and other ligands for innate immune receptors including TLR2, the subject of this report. These ligands bind to pattern recognition receptors on the surface of the endothelial cell. Hyaluronic acid, a common constituent of plaques that have undergone superficial erosion, may act as a TLR2 ligand. Various apoptotic stimuli derived from the inflammatory cells in plaques as well as modified lipoproteins can promote apoptosis of endothelial cells. Matrix degrading enzymes such as the matrix metalloproteinases can attack constituents of the basement membrane that provides a substrate for endothelial cell adhesion mediated by integrins among other adhesion molecules of the basal surface of the endothelial cell. The non-fibrillar collagenases MMP-2 and MMP-9 and the activator of MMP-2, MMP-14, enzymes often overexpressed in plaques, may sever the tethers of the endothelial cell to the intimal surface. The right side of this diagram (2) shows some of the consequences of erosion. Once an endothelial cell has desquamated (as depicted by the damaged endothelial cell with the pycnotic nucleus) the dying endothelial cell can release microparticles that bear tissue factor that can accelerate the activity of factors VII and X to augment thrombin formation and ultimately the conversion of fibrinogen to fibrin yielding an increase in blood coagulation. Exposure of the sub-endothelial matrix can provide a substrate for granulocyte adhesion, activation, and degranulation. Granulocytes are a source of reactive oxygen species such as hypochlorous acid, HOCI, a product of myeloperoxidase (MPO), and also superoxide anion (O2−). Granulocytes arrive after the initial disruption in the endothelial monolayer according to this scheme. Granulocytes can also release the calgranulin family member MRP-8/14 implicated in inflammation and other aspects of atherothrombosis. Dying granulocytes release DNA and histones contributing to the formation of neutrophil extracellular traps (NETs). These structures can form a nidus for extension of thrombosis and entrapment of further blood leukocytes amplifying the local inflammatory response. Exposure of the sub-endothelial extracellular matrix macromolecules can activate platelets causing them to degranulate and release pro-inflammatory mediators such as interleukin-6 and RANTES. Activated platelets also release plasminogen activator inhibitor-1 (PAI-1), a major inhibitor of endogenous fibrinolytic enzymes. PAI-1 can thus reduce fibrinolysis and increase clot stability.
